Text mining of the figure suggests these Homo sapiens genes: TAB2, AFP, BAD, RARA

Caption: (A) Heatmaps were generated to visualise the notable pathways identified as significant by DIANA-miRPath (v.3.0) for the specific miRNA signature for cPTC. These heatmaps utilised clustering to arrange the pathways based on their significance levels, with paths displayed along the x-axis and miRNAs along the y-axis. A colour code was applied to indicate the logarithmic (log) values of p-values. The most relevant interactions between predicted miRNAs and pathways were highlighted in red, (B) a graphical representation of the main target related to MAPK signalling and (C) a Thyroid hormone signalling pathway for the selected miRNA panel
Paper: MicroRNA Expression Profiling—Potential Molecular Discrimination of Papillary Thyroid Carcinoma Subtypes. Horatiu Silaghi, et al. Biomedicines. 2024 Jan;12(1). PMC10813560, F8
Pathway figure: Heatmaps were generated to visualise the notable pathways identified as significant by DIANA-miRPath (v
